alpha-L-Rha-(1->4)-beta-D-Gal-(1->3)-alpha-D-GalNAc-PP-Und (cpd47200) in ModelSEED biochemistry

formula C75H123NO21P2, charge -2, mass 1436.738; SMILES CC(=O)N[C@H]1[C@@H](OP(=O)([O-])OP(=O)([O-])OC/C=C(/C)CC/C=C(/C)CC/C=C(/C)CC/C=C(/C)CC/C=C(/C)CC/C=C(/C)CC/C=C(/C)CC/C=C(/C)CC/C=C(\C)CC/C=C(\C)CCC=C(C)C)O[C@H](CO)[C@H](O)[C@@H]1O[C@@H]1O[C@H](CO)[C@H](O[C@@H]2O[C@@H](C)[C@H](O)[C@@H](O)[C@H]2O)[C@H](O)[C@H]1O; InChIKey HAGLKIHFERIESA-BUQGDZLHSA-L

Synonyms: alpha-L-rhamnopyranosyl-(1->4)-beta-D-galactosyl-(1->3)-N-acetyl-alpha-D-galactosaminyl-diphospho-ditrans,octacis-undecaprenol

MetaCyc CPD-23902

Formed in:
- dTDP-rhamnose + beta-D-Gal-(1->3)-alpha-D-GalNAc-diphospho-ditrans,octacis-undecaprenol <=> H+ + dTDP + alpha-L-Rha-(1->4)-beta-D-Gal-(1->3)-alpha-D-GalNAc-PP-Und (rxn60389)
Consumed in:
- dTDP-3-acetamido-3,6-dideoxy-alpha-D-glucopyranose + alpha-L-Rha-(1->4)-beta-D-Gal-(1->3)-alpha-D-GalNAc-PP-Und <=> H+ + dTDP + alpha-D-Qui3NAc-(1->3)-alpha-L-Rha-(1->4)-beta-D-Gal-(1->3)-alpha-D-GalNAc-PP-Und (rxn57672)